Weber-Cockayne Syndrome
Organism: Homo sapiens
Source: DisGeNet, disease

Members (3):
ITGB4, KRT14, KRT5